NSA1 (SGD:S000003079)
Organism: Saccharomyces cerevisiae S288C
Type: Gene Ontology causal activity model

Annotated activities:
- NSA1 acts in ribosomal large subunit biogenesis [PMID 11583614]
- NSA1 has preribosome binding [PMID 39209816]
Other statements:
- NSA1 (located in nucleolus) [PMID 14562095]
- NSA1 (located in nucleus) [PMID 14562095]
- NSA1 (part of preribosome, large subunit precursor) [PMID 23212245]